# TIM23 complex
Type: complex
Organism: Homo sapiens
Identifier: SIGNOR-C423
Members: TIMM23, TIMM44, HSPA9, ROMO1, TIMM50, GRPEL2, DNAJC19, TIMM17A, TIMM21, GRPEL1, PAM16, DNAJC15

Curated causal relations that act on it:
- DNAJC15 (DnaJ homolog subfamily C member 15) is a component of TIM23 complex (complex).
  Evidence (PMID 32074073): The human TIM23 complex is formed by the core components TIM50 (50), TIM23 (23) and TIM17A/B (17A/B). The sorting elements are TIM21 (21) and ROMO1, and the motor elements include TIM44 (44), PAM18 (18; DNAJC15 and DNAJC19), PAM16 (16; MAGMAS), mtHSP70 (Mortalin) and GrpE.
- DNAJC19 (Mitochondrial import inner membrane translocase subunit TIM14) is a component of TIM23 complex (complex).
  Evidence (PMID 32074073): The human TIM23 complex is formed by the core components TIM50 (50), TIM23 (23) and TIM17A/B (17A/B). The sorting elements are TIM21 (21) and ROMO1, and the motor elements include TIM44 (44), PAM18 (18; DNAJC15 and DNAJC19), PAM16 (16; MAGMAS), mtHSP70 (Mortalin) and GrpE.
- GRPEL1 (GrpE protein homolog 1, mitochondrial) is a component of TIM23 complex (complex).
  Evidence (PMID 32074073): The human TIM23 complex is formed by the core components TIM50 (50), TIM23 (23) and TIM17A/B (17A/B). The sorting elements are TIM21 (21) and ROMO1, and the motor elements include TIM44 (44), PAM18 (18; DNAJC15 and DNAJC19), PAM16 (16; MAGMAS), mtHSP70 (Mortalin) and GrpE.
- GRPEL2 (GrpE protein homolog 2, mitochondrial) is a component of TIM23 complex (complex).
  Evidence (PMID 32074073): The human TIM23 complex is formed by the core components TIM50 (50), TIM23 (23) and TIM17A/B (17A/B). The sorting elements are TIM21 (21) and ROMO1, and the motor elements include TIM44 (44), PAM18 (18; DNAJC15 and DNAJC19), PAM16 (16; MAGMAS), mtHSP70 (Mortalin) and GrpE.
- HSPA9 (Stress-70 protein, mitochondrial) is a component of TIM23 complex (complex).
  Evidence (PMID 32074073): The human TIM23 complex is formed by the core components TIM50 (50), TIM23 (23) and TIM17A/B (17A/B). The sorting elements are TIM21 (21) and ROMO1, and the motor elements include TIM44 (44), PAM18 (18; DNAJC15 and DNAJC19), PAM16 (16; MAGMAS), mtHSP70 (Mortalin) and GrpE.
- PAM16 (Mitochondrial import inner membrane translocase subunit TIM16) is a component of TIM23 complex (complex).
  Evidence (PMID 32074073): The human TIM23 complex is formed by the core components TIM50 (50), TIM23 (23) and TIM17A/B (17A/B). The sorting elements are TIM21 (21) and ROMO1, and the motor elements include TIM44 (44), PAM18 (18; DNAJC15 and DNAJC19), PAM16 (16; MAGMAS), mtHSP70 (Mortalin) and GrpE.
- ROMO1 (Reactive oxygen species modulator 1) is a component of TIM23 complex (complex).
  Evidence (PMID 32074073): The human TIM23 complex is formed by the core components TIM50 (50), TIM23 (23) and TIM17A/B (17A/B). The sorting elements are TIM21 (21) and ROMO1, and the motor elements include TIM44 (44), PAM18 (18; DNAJC15 and DNAJC19), PAM16 (16; MAGMAS), mtHSP70 (Mortalin) and GrpE.
- TIMM17A (Mitochondrial import inner membrane translocase subunit Tim17-A) is a component of TIM23 complex (complex).
  Evidence (PMID 32074073): The human TIM23 complex is formed by the core components TIM50 (50), TIM23 (23) and TIM17A/B (17A/B). The sorting elements are TIM21 (21) and ROMO1, and the motor elements include TIM44 (44), PAM18 (18; DNAJC15 and DNAJC19), PAM16 (16; MAGMAS), mtHSP70 (Mortalin) and GrpE.
- TIMM21 (Mitochondrial import inner membrane translocase subunit Tim21) is a component of TIM23 complex (complex).
  Evidence (PMID 32074073): The human TIM23 complex is formed by the core components TIM50 (50), TIM23 (23) and TIM17A/B (17A/B). The sorting elements are TIM21 (21) and ROMO1, and the motor elements include TIM44 (44), PAM18 (18; DNAJC15 and DNAJC19), PAM16 (16; MAGMAS), mtHSP70 (Mortalin) and GrpE.
- TIMM23 (Mitochondrial import inner membrane translocase subunit Tim23) is a component of TIM23 complex (complex).
  Evidence (PMID 32074073): The human TIM23 complex is formed by the core components TIM50 (50), TIM23 (23) and TIM17A/B (17A/B). The sorting elements are TIM21 (21) and ROMO1, and the motor elements include TIM44 (44), PAM18 (18; DNAJC15 and DNAJC19), PAM16 (16; MAGMAS), mtHSP70 (Mortalin) and GrpE.
- TIMM44 (Mitochondrial import inner membrane translocase subunit TIM44) is a component of TIM23 complex (complex).
  Evidence (PMID 32074073): The human TIM23 complex is formed by the core components TIM50 (50), TIM23 (23) and TIM17A/B (17A/B). The sorting elements are TIM21 (21) and ROMO1, and the motor elements include TIM44 (44), PAM18 (18; DNAJC15 and DNAJC19), PAM16 (16; MAGMAS), mtHSP70 (Mortalin) and GrpE.
- TIMM50 (Mitochondrial import inner membrane translocase subunit TIM50) is a component of TIM23 complex (complex).
  Evidence (PMID 32074073): The human TIM23 complex is formed by the core components TIM50 (50), TIM23 (23) and TIM17A/B (17A/B). The sorting elements are TIM21 (21) and ROMO1, and the motor elements include TIM44 (44), PAM18 (18; DNAJC15 and DNAJC19), PAM16 (16; MAGMAS), mtHSP70 (Mortalin) and GrpE.